Pathway: polyunsaturated fatty acid biosynthesis
Organism: Macaca fascicularis (Crab-eating macaque) (Cynomolgus monkey)

Class: Lipid metabolism

Member: Very long chain fatty acid elongase 5, gene ELOVL5, UniProt Q4R516, EC 2.3.1.199
  a very-long-chain acyl-CoA + malonyl-CoA + H(+) => a very-long-chain 3-oxoacyl-CoA + CO2 + CoA [RHEA:32727]
  (6Z,9Z,12Z)-octadecatrienoyl-CoA + malonyl-CoA + H(+) => 3-oxo-(8Z,11Z,14Z)-eicosatrienoyl-CoA + CO2 + CoA [RHEA:35379]
  (9Z,12Z,15Z)-octadecatrienoyl-CoA + malonyl-CoA + H(+) => (11Z,14Z,17Z)-3-oxoeicosatrienoyl-CoA + CO2 + CoA [RHEA:36523]
  (9Z)-hexadecenoyl-CoA + malonyl-CoA + H(+) => 3-oxo-(11Z)-octadecenoyl-CoA + CO2 + CoA [RHEA:39675]
  (9Z)-octadecenoyl-CoA + malonyl-CoA + H(+) => 3-oxo-(11Z)-eicosenoyl-CoA + CO2 + CoA [RHEA:36511]
  (11Z)-octadecenoyl-CoA + malonyl-CoA + H(+) => 3-oxo-(13Z)-eicosenoyl-CoA + CO2 + CoA [RHEA:39679]
  (9Z,12Z)-octadecadienoyl-CoA + malonyl-CoA + H(+) => (11Z,14Z)-3-oxoicosa-11,14-dienoyl-CoA + CO2 + CoA [RHEA:36503]
  (6Z,9Z,12Z,15Z)-octadecatetraenoyl-CoA + malonyl-CoA + H(+) => 3-oxo-(8Z,11Z,14Z,17Z)-eicosatetraenoyl-CoA + CO2 + CoA [RHEA:35391]
  (5Z,8Z,11Z,14Z)-eicosatetraenoyl-CoA + malonyl-CoA + H(+) => (7Z,10Z,13Z,16Z)-3-oxodocosatetraenoyl-CoA + CO2 + CoA [RHEA:36475]
  (5Z,8Z,11Z,14Z,17Z)-eicosapentaenoyl-CoA + malonyl-CoA + H(+) => 3-oxo-(7Z,10Z,13Z,16Z,19Z)-docosapentaenoyl-CoA + CO2 + CoA [RHEA:36483]
  Location: Endoplasmic reticulum membrane; Multi-pass membrane protein. Cell projection, dendrite
  Evidence for the pathway: by sequence model
Member: Acyl-CoA 6-desaturase, gene FADS2, UniProt Q4R749, EC 1.14.19.3
  (9Z,12Z)-octadecadienoyl-CoA + 2 Fe(II)-[cytochrome b5] + O2 + 2 H(+) => (6Z,9Z,12Z)-octadecatrienoyl-CoA + 2 Fe(III)-[cytochrome b5] + 2 H2O [RHEA:47140]
  (9Z,12Z,15Z)-octadecatrienoyl-CoA + 2 Fe(II)-[cytochrome b5] + O2 + 2 H(+) => (6Z,9Z,12Z,15Z)-octadecatetraenoyl-CoA + 2 Fe(III)-[cytochrome b5] + 2 H2O [RHEA:47144]
  (9Z,12Z,15Z,18Z,21Z)-tetracosapentaenoyl-CoA + 2 Fe(II)-[cytochrome b5] + O2 + 2 H(+) => (6Z,9Z,12Z,15Z,18Z,21Z)-tetracosahexaenoyl-CoA + 2 Fe(III)-[cytochrome b5] + 2 H2O [RHEA:36999]
  (11E)-octadecenoyl-CoA + 2 Fe(II)-[cytochrome b5] + O2 + 2 H(+) => (6Z,11E)-octadecadienoyl-CoA + 2 Fe(III)-[cytochrome b5] + 2 H2O [RHEA:46064]
  (11Z,14Z)-eicosadienoyl-CoA + 2 Fe(II)-[cytochrome b5] + O2 + 2 H(+) => (8Z,11Z,14Z)-eicosatrienoyl-CoA + 2 Fe(III)-[cytochrome b5] + 2 H2O [RHEA:39567]
  (11Z,14Z,17Z)-eicosatrienoyl-CoA + 2 Fe(II)-[cytochrome b5] + O2 + 2 H(+) => (8Z,11Z,14Z,17Z)-eicosatetraenoyl-CoA + 2 Fe(III)-[cytochrome b5] + 2 H2O [RHEA:39571]
  Location: Endoplasmic reticulum membrane; Multi-pass membrane protein
  Function: Involved in the biosynthesis of highly unsaturated fatty acids (HUFA) from the essential polyunsaturated fatty acids (PUFA) linoleic acid (LA) (18:2n-6) and alpha-linolenic acid (ALA) (18:3n-3) precursors, acting as a fatty acyl-coenzyme A (CoA) desaturase that introduces a cis double bond at carbon 6 of the fatty acyl chain. Catalyzes the first and rate limiting step in this pathway which is the desaturation of LA (18:2n-6) and ALA (18:3n-3) into gamma-linoleate (GLA) (18:3n-6) and stearidonate (18:4n-3), respectively (By similarity). Subsequently, in the biosynthetic pathway of HUFA n-3 series, it desaturates tetracosapentaenoate (24:5n-3) to tetracosahexaenoate (24:6n-3), which is then converted to docosahexaenoate (DHA)(22:6n-3), an important lipid for nervous system function (By similarity). It can also desaturate (11E)-octadecenoate (trans-vaccenoate) at carbon 6 generating (6Z,11E)-octadecadienoate (By similarity). In addition to Delta-6 activity, this enzyme exhibits Delta-8 activity with slight biases toward n-3 fatty acyl-CoA substrates (By similarity).
  Evidence for the pathway: by similarity
